A drug

## Properties
Formula: C17H22N2OS. HCl
Exact mass: 338.1220
Mol weight: 338.90

## Efficacy
Antifungal, Ergosterol biosynthesis inhibitor

## Targets
sterol 14alpha-demethylase

## Pathways of the targets
Steroid biosynthesis (ko00100)

## Class
Antifungal
DG01883  Imidazole antifungal

Name of this drug: Neticonazole hydrochloride (JAN)
KEGG drug D01620
Also called: Atolant (TN)

## Classification
Anatomical Therapeutic Chemical (ATC) classification > D DERMATOLOGICALS > D01 ANTIFUNGALS FOR DERMATOLOGICAL USE > D01A ANTIFUNGALS FOR TOPICAL USE > D01AC Imidazole and triazole derivatives > D01AC21 Neticonazole
Therapeutic category of drugs in Japan > 2  Agents affecting individual organs > 26  Epidermides > 265  Antiparasitic dermatosis agents > 2655  Imidazoles
Classification of Japanese OTC drugs > Drugs for women > 51 Other drugs for women
Classification of Japanese OTC drugs > Agents for integumentary system > 58 Ringworm drugs
Risk category of Japanese OTC drugs > Designated second-class OTC drugs > Inorganic and organic chemicals > Neticonazole
Risk category of Japanese OTC drugs > Second-class OTC drugs > Inorganic and organic chemicals > Neticonazole
Drug groups > Antifungal > DG01883  Imidazole antifungal
Antimicrobials > Antifungals > Ergosterol biosynthesis inhibitor > Imidazole
Rx-to-OTC switch list in Japan [br08314.html]

## Comment
Imidazole derivative
Therapeutic category: 2655
ATC code: D01AC21
Product: D01620<JP>

## Cross-references
CAS: 130773-02-3
PubChem: 7848683
ChEBI: 31900
LigandBox: D01620
J-GLOBAL: J399.908D
